Reaction: D-aspartate (MNXM1364496) + NH4(+) (MNXM729302) = D-asparagine (MNXM7235) + H2O (WATER)
Mass and charge balanced.
Compounds:
- D-aspartate (MNXM1364496; chebi:29990), C4H6NO4, charge -1, SMILES [NH3+][C@H](CC(=O)[O-])C(=O)[O-]
- NH4(+) (MNXM729302; chebi:28938), H4N, charge 1, SMILES [H][N+]([H])([H])[H]
- D-asparagine (MNXM7235; chebi:74337), C4H8N2O3, charge 0, SMILES NC(=O)C[C@@H]([NH3+])C(=O)[O-]
- H2O (WATER; mnx:WATER), H2O, charge 0, SMILES [H]O[H]

The same reaction in each source database:
- SABIO-RK: H2O + D-Asparagine = NH3 + D-Aspartate

Names: asparaginase
EC numbers: 3.5.1.1 (asparaginase)
Source identifiers: SABIO-RK 11670
MetaNetX MNXR130698
